GYS1: innate immunity interactions
Curated in InnateDB. Organism: Homo sapiens.

APP interacts with GYS1 (physical association). protein array, PMID 21832049
EGR1 interacts with GYS1 (physical association; GYS1 dna). chromatin immunoprecipitation assay, prostate cancer cell line, PMID 19032775
ZFP41 interacts with GYS1 (physical association). anti tag coimmunoprecipitation, epithelial cell, embryonic kidney cell line, PMID 26186194